Organism: Drosophila melanogaster (Fruit fly)

Sub-pathway: dopamine from L-tyrosine
Step 1 of 2: Tyrosine 3-monooxygenase, gene ple, UniProt P18459, EC 1.14.16.2
  (6R)-L-erythro-5,6,7,8-tetrahydrobiopterin + L-tyrosine + O2 = (4aS,6R)-4a-hydroxy-L-erythro-5,6,7,8-tetrahydrobiopterin + L-dopa [RHEA:18201]
  Cofactors: Fe(2+)
  Regulation: Phosphorylation leads to an increase in the catalytic activity.
  Location: Cytoplasm, perinuclear region. Cell projection, axon
  Function: Plays an important role in the physiology of adrenergic neurons.

Pathway: dopamine biosynthesis (catecholamine biosynthesis) in Drosophila melanogaster (Fruit fly).
